Reaction: L-threonyl-[peptidyl-carrier protein] + 2-oxoglutarate + O2 + chloride = 4-chloro-L-threonyl-[peptidyl-carrier protein] + CO2 + succinate + H2O
Not balanced or not checked.
Compounds:
- L-threonyl-[peptidyl-carrier protein] (MNXM1091185; rheaG:15908)
- 2-oxoglutarate (MNXM1368744; chebi:16810), C5H4O5, charge -2, SMILES O=C([O-])CCC(=O)C(=O)[O-]
- O2 (MNXM735438; chebi:15379), O2, charge 0, SMILES O=O
- chloride (MNXM735978; chebi:17996), Cl, charge -1, SMILES [Cl-]
- 4-chloro-L-threonyl-[peptidyl-carrier protein] (MNXM1091186; rheaG:15910)
- CO2 (MNXM13; chebi:16526), CO2, charge 0, SMILES O=C=O
- succinate (MNXM25; chebi:30031), C4H4O4, charge -2, SMILES O=C([O-])CCC(=O)[O-]
- H2O (WATER; mnx:WATER), H2O, charge 0, SMILES [H]O[H]

The same reaction in each source database:
- Rhea: L-threonyl-[peptidyl-carrier protein] + chloride + 2-oxoglutarate + O2 + H(+) = 4-chloro-L-threonyl-[peptidyl-carrier protein] + succinate + CO2 + H2O

Names: L-threonyl-[L-threonyl-carrier protein] 4-chlorinase
EC numbers: 1.14.20.15 (L-threonyl-[L-threonyl-carrier protein] 4-chlorinase)
Source identifiers: Rhea 56812
MetaNetX MNXR170795
